# Probable aminopeptidase NPEPL1 (gene NPEPL1, UniProt Q8NDH3, HMDBP08848, locus 20q13.32); also called Aminopeptidase-like 1

Organism: Homo sapiens
EC: 3.4.11.-
Location: Cytoplasmic
General function: Involved in aminopeptidase activity
Specific function: Probably catalyzes the removal of unsubstituted N- terminal amino acids from various peptides
Domains: Peptidase_M17 (PF00883)

## Associated metabolites
Manganese

## Gene Ontology
Component: cell part; intracellular
Function: catalytic activity; hydrolase activity; aminopeptidase activity; peptidase activity; peptidase activity, acting on l-amino acid peptides; exopeptidase activity
Process: macromolecule metabolic process; protein metabolic process; metabolic process; proteolysis

## References
PMID 14702039, PMID 15489334, PMID 11780052, PMID 17974005, PMID 11853319